# Dysautonomia, Familial
Organism: Homo sapiens
Source: DisGeNet, disease

Members (21):
1. AAAS, ATL1, ATL3, COQ2, DNMT1, ELP1, GMPPA, KIF1A, NGF, NTRK1, PHOX2B, PRDM12, PRNP, RETREG1, SCN11A, SCN9A, SPTLC1, SPTLC2, TECPR2, TTR, WNK1